Relations of Homo sapiens MCRS1 in PhosphoSitePlus, through Pathway Commons

MCRS1 has its phosphorylation controlled by AURKA [PMID 24667141, 25159151, 27192185].